Pathway figure: Redox regulation of immunometabolism in the polarization of microglia in DR
Paper: Redox Regulation of Immunometabolism in Microglia Underpinning Diabetic Retinopathy. Luwei Cai, et al. Antioxidants (Basel). 2024 Apr;13(4). PMC11047590, F2
Automatic matches of the figure's words to Homo sapiens gene names (unchecked): SOD3, TLR4, PTEN, PFKFB3, RHEB, FES, MTOR, ICAM1, NGF

Caption: Redox regulation of immunometabolism in the polarization of microglia in DR. (A) In M1 microglia, NADPH Oxidase (NOX) 2 couples to toll-like receptor 4 (TRL4) and generates H2O2 with the assistance of superoxide dismutase (SOD). H2O2, which enters the cytoplasm, acts as a second messenger. On the one hand, it activates NF-κB through the MAPK pathway, induces up-regulation of inducible nitric oxide synthase (iNOS) expression, and generates NO catalyzed by arginase, which nitrites Fe-S clusters in the mitochondrion and inhibits oxidative phosphorylation (OXPHOS) activity. On the other hand, by inhibiting phosphatase and tensin homolog (PTEN), H2O2 indirectly activates the AKT pathway, inducing glucose transporter (GLUT) 4 to transfer to the cell membrane and promoting glycolysis. Simultaneously, the mTOR signaling pathway is also activated, which contributes to the elevated expression of hypoxia-inducible factor (HIF)-1α. HIF-1α gained stability by nitroxylation and upregulated the expression of glycolysis-related genes, such as GLUT4 and 6 phosphofructo 2 kinase/fructose 2,6 bisphosphatase (PFKFB3), further promoting glycolysis. (B) In M2 microglia, NOX2 activity is reduced due to inhibition of the PPP pathway and decreased NADPH production. At the same time, the accumulated TCA cycle product citrate is isomerized in the cytoplasm to generate itaconate, which can covalently modify Kelch-like ECH-associated protein 1 (KEAP1) and activate nuclear factor E2-related factor 2 (NRF2). NRF2 enters the nucleus and, on the one hand, inhibits the transcriptional activity of NF-κB and reduces the production of pro-inflammatory mediators. On the other hand, it binds to ARE and induces the transcription of antioxidant molecule genes, especially thioredoxin (TRX). The activated TRX system can increase the efficiency of OXPHOS by removing the nitrosylation of Fe-S clusters, while down-regulating HIF-1α-induced glycolytic gene expression to inhibit the process of glycolysis
